Relations of Homo sapiens LINC00615 in Comparative Toxicogenomics Database, through Pathway Commons

LINC00615 is affected by bisphenol A [PMID 31601247].